mitotic spindle assembly checkpoint protein MAD1
KEGG ortholog K06679
Symbol: MAD1

Pathways
* Cell cycle (map04110)
* Cell cycle - yeast (map04111)
* Meiosis - yeast (map04113)
* Oocyte meiosis (map04114)
* Progesterone-mediated oocyte maturation (map04914)
* Human T-cell leukemia virus 1 infection (map05166)
* Viral carcinogenesis (map05203)

Diseases
* Prostate cancer (H00024)
* Mosaic variegated aneuploidy syndrome (H01288)

Functional classification
* KEGG Orthology (KO) > Brite Hierarchies > Protein families: genetic information processing > Chromosome and associated proteins
* Chromosome and associated proteins > Eukaryotic type > Centromeric chromatin formation proteins > SAC (spindle assembly checkpoint) factors > Core SAC proteins

Genes in model organisms
* Homo sapiens (human): MAD1L1
* Mus musculus (house mouse): Mad1l1
* Drosophila melanogaster (fruit fly): Mad1
* Saccharomyces cerevisiae (budding yeast): MAD1
* Arabidopsis thaliana (thale cress): MAD1
* Rattus norvegicus (rat): Mad1l1
* Danio rerio (zebrafish): mad1l1
* Schizosaccharomyces pombe (fission yeast): mad1
* Oryza sativa japonica (Japanese rice): 4325085

References
* Kim IG et al. Mad1p, a component of the spindle assembly checkpoint in fission yeast, suppresses a novel septation-defective mutant, sun1, in a cell-division cycle. FEMS Microbiol Lett 227:183-8 (2003) doi:10.1016/S0378-1097(03)00607-4
* Hardwick KG and Murray AW. Mad1p, a phosphoprotein component of the spindle assembly checkpoint in budding yeast. J Cell Biol 131:709-20 (1995) PMID:7593191
* Sun SC and Kim NH. Spindle assembly checkpoint and its regulators in meiosis. Hum Reprod Update 18:60-72 (2012) doi:10.1093/humupd/dmr044
* Kruse T et al. A direct role of Mad1 in the spindle assembly checkpoint beyond Mad2 kinetochore recruitment. EMBO Rep 15:282-90 (2014) doi:10.1002/embr.201338101
